EC 2.4.1.335: dolichyl N-acetyl-alpha-D-glucosaminyl phosphate 3-beta-D-2,3-diacetamido-2,3-dideoxy-beta-D-glucuronosyltransferase (BRENDA)
Reaction: UDP-2,3-diacetamido-2,3-dideoxy-alpha-D-glucuronate + an archaeal dolichyl N-acetyl-alpha-D-glucosaminyl phosphate = UDP + an archaeal dolichyl 3-O-(2,3-diacetamido-2,3-dideoxy-beta-D-glucuronsyl)-N-acetyl-alpha-D-glucosaminyl phosphate
Class: Transferases > Glycosyltransferases > Hexosyltransferases
Synonyms: AglC, Mv990, UDP-Glc-2,3-diNAcA glycosyltransferase
MetaCyc pathways: protein N-glycosylation (Methanococcus voltae)

Protein in Methanococcus voltae: aglC (B3VA59) [Larkin 2013]
Natural substrates and products in Methanococcus voltae: UDP-2,3-diacetamido-2,3-dideoxy-alpha-D-glucuronate + dolichyl N-acetyl-alpha-D-glucosaminyl phosphate -> UDP + dolichyl 3-O-(2,3-diacetamido-2,3-dideoxy-beta-D-glucuronsyl)-N-acetyl-alpha-D-glucosaminyl phosphate (the enzyme participates in the N-linked glycosylation in Methanococcus voltae. Methanococcus voltae generates N-linked glycoproteins with a unique trisaccharide composed of ManNAc(6Thr)A-beta1,4-Glc-2,3-diNAcA-beta1,3-GlcNAc in which threonine is linked via an amide to the terminal mannuronic acid) [Larkin 2013]
Substrates and products in Methanococcus voltae: UDP-2,3-diacetamido-2,3-dideoxy-alpha-D-glucuronate + dolichyl N-acetyl-alpha-D-glucosaminyl phosphate -> UDP + dolichyl 3-O-(2,3-diacetamido-2,3-dideoxy-beta-D-glucuronsyl)-N-acetyl-alpha-D-glucosaminyl phosphate (the enzyme is specific for dolichyl N-acetyl-alpha-D-glucosaminyl phosphate, as no conversion is observed with Dol-P or Dol-PP-GlcNAc. No activity with UDP-Glc, UDP-GalNAc or UDP-Gal. Although the full length N-glycan generated by Methanococcus voltae is a trisaccharide (composed of ManNAc(6Thr)A-beta1,4-Glc-2,3-diNAcA-beta1,3-GlcNAc in which threonine is linked via an amide to the terminal mannuronic acid) the disaccharide-linked) [Larkin 2013]
Function in Methanococcus voltae: metabolism (the enzyme participates in the N-linked glycosylation in Methanococcus voltae. Methanococcus voltae generates N-linked glycoproteins with a unique trisaccharide composed of ManNAc(6Thr)A-beta1,4-Glc-2,3-diNAcA-beta1,3-GlcNAc in which threonine is linked via an amide to the terminal mannuronic acid) [Larkin 2013]
Localisation in Methanococcus voltae: membrane (the enzyme is purified from membrane fraction of recombinant Escherichia coli) [Larkin 2013]
Subunits in Methanococcus voltae: x * 37328, calculated from sequence [Larkin 2013]
Molecular weight in Methanococcus voltae: 37328 Da (x * 37328, calculated from sequence) [Larkin 2013]
pH optimum in Methanococcus voltae: 7.5 (assay at) [Larkin 2013]
Temperature optimum in Methanococcus voltae: 25 °C (assay at) [Larkin 2013]
Cloning in Methanococcus voltae: overexpression in Escherichia coli with N-terminal T7 and C-terminal His6 tags [Larkin 2013]
Names used in Methanococcus voltae: AglC [Larkin 2013]; Mv990 (locus name) [Larkin 2013]; UDP-Glc-2,3-diNAcA glycosyltransferase [Larkin 2013]

Protein in Methanococcus voltae PS: aglC (B3VA59) [Larkin 2013]
Natural substrates and products in Methanococcus voltae PS: UDP-2,3-diacetamido-2,3-dideoxy-alpha-D-glucuronate + dolichyl N-acetyl-alpha-D-glucosaminyl phosphate -> UDP + dolichyl 3-O-(2,3-diacetamido-2,3-dideoxy-beta-D-glucuronsyl)-N-acetyl-alpha-D-glucosaminyl phosphate (the enzyme participates in the N-linked glycosylation in Methanococcus voltae. Methanococcus voltae generates N-linked glycoproteins with a unique trisaccharide composed of ManNAc(6Thr)A-beta1,4-Glc-2,3-diNAcA-beta1,3-GlcNAc in which threonine is linked via an amide to the terminal mannuronic acid) [Larkin 2013]
Substrates and products in Methanococcus voltae PS: UDP-2,3-diacetamido-2,3-dideoxy-alpha-D-glucuronate + dolichyl N-acetyl-alpha-D-glucosaminyl phosphate -> UDP + dolichyl 3-O-(2,3-diacetamido-2,3-dideoxy-beta-D-glucuronsyl)-N-acetyl-alpha-D-glucosaminyl phosphate (the enzyme is specific for dolichyl N-acetyl-alpha-D-glucosaminyl phosphate, as no conversion is observed with Dol-P or Dol-PP-GlcNAc. No activity with UDP-Glc, UDP-GalNAc or UDP-Gal. Although the full length N-glycan generated by Methanococcus voltae is a trisaccharide (composed of ManNAc(6Thr)A-beta1,4-Glc-2,3-diNAcA-beta1,3-GlcNAc in which threonine is linked via an amide to the terminal mannuronic acid) the disaccharide-linked) [Larkin 2013]

References:
[Larkin 2013] Larkin, A.; Chang, M.M.; Whitworth, G.E.; Imperiali, B. Biochemical evidence for an alternate pathway in N-linked glycoprotein biosynthesis (2013), Nat. Chem. Biol., 9, 367-373.